Complex: 28S mitochondrial small ribosomal subunit
Organism: Mus musculus
Complex Portal accession: CPX-5301
Also called: mitoribosome; mt-SSU

Component of the ribosome, the site of protein biosynthesis resulting from translation of messenger RNA (mRNA). Responsible for the catalytic activity of the ribosome, the peptidyltransferase activity required to catalyze peptide bond formation. The mitochondrial ribosome (mitoribosome) is responsible for the synthesis of mitochondrial genome-encoded proteins, including at least some of the essential transmembrane subunits of the mitochondrial respiratory chain. All proteins synthesized by mouse mitoribosomes are hydrophobic, integral membrane proteins and some require prosthetic groups for folding and functioning. The mitoribosomes are tethered to the mitochondrial inner membrane and translation products are cotranslationally integrated into the membrane. The inner membrane protein Mrpl45 aligns the mitochondrial peptide exit tunnel with the membrane insertion machinery and supports the transfer of the mitochondrial nascent peptides towards the membrane. The mt-SSU binds mRNA, is involved in accurate initiation and decoding, and undergoes large-scale conformational changes during the elongation cycle.

Properties: The mitoribosome has a sedimentation coefficient of 55S and consists of a large 39S (LSU) (CPX-5302) and small 28S subunit (SSU). These subunits contain a 16S rRNA and 12S rRNA respectively, and no 5S rRNA. They differ from cytoplasmic and bacterial ribosomes in having a high protein to RNA ratio: 80 proteins, of which 36 are specific to mitochondria. Unlike their cytoplasmic counterparts, mouse mitoribosomes are permanently tethered to the mitochondrial inner membrane through the LSU.

Gene Ontology: mitochondrial inner membrane (GO:0005743); mitochondrial small ribosomal subunit (GO:0005763); tRNA binding (GO:0000049); mitochondrial translation (GO:0032543); translation regulator activity (GO:0045182); GTP binding (GO:0005525)

Components:
Mrps12 (Small ribosomal subunit protein uS12m, UniProt O35680)
Mrps21 (Small ribosomal subunit protein bS21m, UniProt P58059)
Mrps6 (Small ribosomal subunit protein bS6m, UniProt P58064)
Ptcd3 (Small ribosomal subunit protein mS39, UniProt Q14C51)
Mrps31 (Small ribosomal subunit protein mS31, UniProt Q61733)
Mrps7 (Small ribosomal subunit protein uS7m, UniProt Q80X85)
Mrps10 (Small ribosomal subunit protein uS10m, UniProt Q80ZK0)
Mrps26 (Small ribosomal subunit protein mS26, UniProt Q80ZS3)
Mrps35 (Small ribosomal subunit protein mS35, UniProt Q8BJZ4)
Mrps27 (Small ribosomal subunit protein mS27, UniProt Q8BK72)
Mrps18c (Small ribosomal subunit protein bS18m, UniProt Q8R2L5)
Mrps23 (Small ribosomal subunit protein mS23, UniProt Q8VE22)
Mrps2 (Small ribosomal subunit protein uS2m, UniProt Q924T2)
Mrps18b (Small ribosomal subunit protein mS40, UniProt Q99N84)
Mrps5 (Small ribosomal subunit protein uS5m, UniProt Q99N87)
Mrps16 (Small ribosomal subunit protein bS16m, UniProt Q9CPX7)
Chchd1 (Small ribosomal subunit protein mS37, UniProt Q9CQA6)
Mrps17 (Small ribosomal subunit protein uS17m, UniProt Q9CQE3)
Mrps24 (Small ribosomal subunit protein uS3m, UniProt Q9CQV5)
Mrps14 (Small ribosomal subunit protein uS14m, UniProt Q9CR88)
Mrps22 (Small ribosomal subunit protein mS22, UniProt Q9CXW2)
Mrps28 (Small ribosomal subunit protein bS1m, UniProt Q9CY16)
Mrps25 (Small ribosomal subunit protein mS25, UniProt Q9D125)
Mrps33 (Small ribosomal subunit protein mS33, UniProt Q9D2R8)
Mrps9 (Small ribosomal subunit protein uS9m, UniProt Q9D7N3)
Mrps15 (Small ribosomal subunit protein uS15m, UniProt Q9DC71)
Mrps11 (Small ribosomal subunit protein uS11m, UniProt Q9DCA2)
Aurkaip1 (Small ribosomal subunit protein bS22, mitochondrial, UniProt Q9DCJ7)
Dap3 (Small ribosomal subunit protein mS29, UniProt Q9ER88)
Mrps34 (Small ribosomal subunit protein mS34, UniProt Q9JIK9)
RNA URS00002411EE_10090

Evidence: biological system reconstruction evidence based on inference from background scientific knowledge used in manual assertion (ECO:0005547)
References: PMID 25838379, PMID 26789594, PMID 27023846